Ortholog: two-component system, OmpR family, catabolic regulation response regulator CreB
KEGG ortholog K07663
Symbol: creB

## Pathways
* Two-component system (map02020)

## Functional classification
* KEGG Orthology (KO) > Brite Hierarchies > Protein families: signaling and cellular processes > Two-component system
* Two-component system > OmpR family > CreC-CreB (phosphate regulation)

## Genes in model organisms
* Escherichia coli K-12 MG1655: creB
* Pseudomonas aeruginosa PAO1: creB

## Cross-references
* COG: COG0745
* GO: 0000156

## References
* Yamamoto K et al. Functional characterization in vitro of all two-component signal transduction systems from Escherichia coli. J Biol Chem 280:1448-56 (2005) doi:10.1074/jbc.M410104200
